KSR1: innate immunity interactions
Curated in InnateDB. Organism: Homo sapiens.

Complex of 3 interactors (physical association). anti tag coimmunoprecipitation, embryonic kidney cell line, PMID 18332145
Complex of 4 interactors (physical association). anti tag coimmunoprecipitation, embryonic kidney cell line, PMID 18332145
KSR1 physically interacts with BRAP (physical interaction). anti tag coimmunoprecipitation, embryonic kidney cell line, PMID 14724641
KSR1 physically interacts with Mapk1 (physical interaction). anti tag coimmunoprecipitation, PMID 9427629